Pathway figure: Simple diagram of FTY720 action in the mitochondria mediated apoptotic pathway
Paper: Altered Expression of Signaling Genes in Jurkat Cells upon FTY720 Induced Apoptosis. Fang Wang, et al. Int J Mol Sci. 2010;11(9):3087-3105. PMC2956082, F6
Candidate Mus musculus genes, from OCR of the figure and alias matching: Xiap, Casp8, Casp7, Casp3, Bid, Casp9

Caption: Simple diagram of FTY720 action in the mitochondria mediated apoptotic pathway. FTY720 up-regulated the expression of the genes MOAP-1, Bax, Smac and Apaf-1, and down-regulated Bcl-2 expression. →shows activation. ⟙ shows inhibition.
